CPD-8528 (cpd12288) in ModelSEED biochemistry

formula C2H4NO3R, charge 0, mass 204.0; SMILES *NC(=O)C(O)O

Synonyms: a C-terminal peptidyl 2-hydroxyglycine; a C-terminal peptidylamidoglycolate; a [protein] C-terminal (2S)-2-hydroxyglycine

MetaCyc CPD-8528

Formed in:
- O2 + L-Ascorbate + Protein-Glycines <=> H2O + Dehydroascorbate + CPD-8528 (rxn20516, EC 1.14.17.3)
- O2 + L-Ascorbate + Peptide-C-terminal-Glycines <=> H2O + CPD-8528 (rxn47761, EC 1.14.17.3)
- O2 + 2 L-Ascorbate + Peptide-C-terminal-Glycines <=> H2O + 2 H+ + 2 Ascorbate radical + CPD-8528 (rxn60496)
Consumed in:
- CPD-8528 <=> Glyoxalate + Peptidyl amide (rxn06514, EC 4.3.2.5, EC-4.3.2.5)